# The Bacillus subtilis φ29 Holin (φ29 Holin) Family (TC 1.E.10)

Transporter Classification Database family. Class 1: Channels/Pores; subclass 1.E: Holins. Superfamily: Holin Holin IV Superfamily.

Phage φ29 gene 14 encodes the late protein GP14 which is required for phage φ29-promoted host cell lysis. When expressed in E. coli, it leads to cell death without lysis. When expressed together with phage φ29 lysozyme or an unrelated murein-degrading enzyme, cell lysis is also observed. Thus, protein 14 is a nonspecific holin in the cytoplasmic membrane of B. subtilis. It is identical to the phage PZA lysis protein and nearly identical to the phage B103 lysis protein. It is 34% identical to the phage GA-1 holin.